Organism: Homo sapiens
Category: Metabolic

Summary
Metabolites of Paroxetine are predicted with biotransformer.

Proteins
Cytochrome P450 3A4 (CYP3A4, P08684)

Compounds and other labels in the diagram
Liver; Paroxetine

References
PMID 35536252, PMID 11181494, PMID 3460094, PMID 3267210

Pathway: Paroxetine Predicted Metabolism Pathway (SMP0174719)